MNXR123851: RXNQT-4341.c

Reaction: glucoraphanin (MNXM1372110) + O2 (MNXM735438) = methanesulfonate (MNXM1485) + H(+) (MNXM1) + gluconapin (MNXM740886)
Mass and charge balanced.
Compounds:
- glucoraphanin (MNXM1372110; chebi:5415), C12H22NO10S3, charge -1, SMILES CS(=O)CCCC/C(=N/OS(=O)(=O)[O-])S[C@@H]1O[C@H](CO)[C@@H](O)[C@H](O)[C@H]1O
- O2 (MNXM735438; chebi:15379), O2, charge 0, SMILES O=O
- methanesulfonate (MNXM1485; chebi:25224), CH3O3S, charge -1, SMILES [H]C([H])([H])S(=O)(=O)[O-]
- H(+) (MNXM1; mnx:PROTON), H, charge 1, SMILES [H+]
- gluconapin (MNXM740886; chebi:5411), C11H18NO9S2, charge -1, SMILES C=CCC/C(=N/OS(=O)(=O)[O-])S[C@@H]1O[C@H](CO)[C@@H](O)[C@H](O)[C@H]1O
EC numbers: 1.14.11.M8

The same reaction in each source database:
- MetaCyc RXNQT-4341: glucoraphanin + dioxygen => H+ + gluconapin + methanesulfonate
- ModelSEED rxn27066 (RXNQT-4341.c): O2 + Glucoraphanin = H+ + Gluconapin + methanesulfonate
